# azaphilone biosynthesis cytochrome P450 monooxygenase
KEGG ortholog K21447
Symbol: AZAI
